Curated chemical-gene interactions, Comparative Toxicogenomics Database
Organism: Homo sapiens

The compound binds to protein:
- ALB (PMID 19121585)

Effects on cell and tissue processes:
- [the compound co-treated with Tetradecanoylphorbol Acetate co-treated with thiacloprid] promotes the reaction [Zymosan results in increased positive regulation of reactive oxygen species biosynthetic process], in Macrophages (PMID 35395341)

Compound: Thiophanate (MeSH D013875)
